Relations of Homo sapiens RPL35AP26 in Comparative Toxicogenomics Database, through Pathway Commons

RPL35AP26 is affected by S-(1,2-dichlorovinyl)-L-cysteine [PMID 35811015].